fructose-bisphosphate aldolase
Rhea reaction RHEA:14729

Enzyme classification: EC 4.1.2.13, fructose-bisphosphate aldolase
Equation: beta-D-fructose 1,6-bisphosphate = D-glyceraldehyde 3-phosphate + dihydroxyacetone phosphate
Participants:
- beta-D-fructose 1,6-bisphosphate [β-D-fructofuranose 1,6-bisphosphate(4−)]: CHEBI:32966; formula C6H10O12P2, charge -4; SMILES O=P([O-])([O-])OC[C@H]1O[C@](O)(COP(=O)([O-])[O-])[C@@H](O)[C@@H]1O
- D-glyceraldehyde 3-phosphate [D-glyceraldehyde 3-phosphate(2−)]: CHEBI:59776; formula C3H5O6P, charge -2; SMILES O=C[C@H](O)COP(=O)([O-])[O-]
- dihydroxyacetone phosphate [glycerone phosphate(2−)]: CHEBI:57642; formula C3H5O6P, charge -2; SMILES O=C(CO)COP(=O)([O-])[O-]
Reaction SMILES (left to right): O=P([O-])([O-])OC[C@H]1O[C@](O)(COP(=O)([O-])[O-])[C@@H](O)[C@@H]1O>>[H]C(=O)[C@H](O)COP(=O)([O-])[O-].O=C(CO)COP(=O)([O-])[O-]
Status: approved, chemically balanced.
Gene Ontology function: GO:0004332 fructose-bisphosphate aldolase activity
Cross-references: Reactome R-HSA-71496.6; Reactome R-HSA-71495.6; EcoCyc F16ALDOLASE-RXN; MetaCyc F16ALDOLASE-RXN; KEGG R01068

Enzymes curated in Swiss-Prot (189 proteins, 145 organisms):
- Arabidopsis thaliana (Mouse-ear cress): FBA4, Fructose-bisphosphate aldolase 4, cytosolic (F4KGQ0; by similarity); FBA5, Fructose-bisphosphate aldolase 5, cytosolic (O65581; by similarity); FBA7, Fructose-bisphosphate aldolase 7, cytosolic (P22197; by similarity); FBA2, Fructose-bisphosphate aldolase 2, chloroplastic (Q944G9; by similarity); FBA8, Fructose-bisphosphate aldolase 8, cytosolic (Q9LF98; by similarity); FBA6, Fructose-bisphosphate aldolase 6, cytosolic (Q9SJQ9; experimental; PMID:21782461); FBA1, Fructose-bisphosphate aldolase 1, chloroplastic (Q9SJU4; by similarity); FBA3, Fructose-bisphosphate aldolase 3, chloroplastic (Q9ZU52; by similarity)
- Caenorhabditis elegans: aldo-2, Fructose-bisphosphate aldolase 2 (P46563); aldo-1, Fructose-bisphosphate aldolase 1 (P54216; physiological direction left-to-right; experimental; PMID:9056253)
- Cenarchaeum symbiosum (strain A): fbp, Fructose-1,6-bisphosphate aldolase/phosphatase (A0RV30; experimental; PMID:20348906)
- Drosophila melanogaster (Fruit fly): Aldo, Fructose-bisphosphate aldolase (P07764; experimental; PMID:8537310)
- Escherichia coli (strain K12): fbaB, Fructose-bisphosphate aldolase class 1 (P0A991; physiological direction left-to-right and right-to-left; experimental; PMID:9531482); fbaA, Fructose-bisphosphate aldolase class 2 (P0AB71; experimental; PMID:10712619)
- Giardia intestinalis (strain ATCC 50803 / WB clone C6) (Giardia lamblia): fba, Fructose-bisphosphate aldolase (A8B2U2; physiological direction left-to-right; experimental; PMID:17166851, PMID:19236002, PMID:21333622, PMID:31409864)
- Halobacterium salinarum (strain ATCC 29341 / DSM 671 / R1): fba1, Fructose-bisphosphate aldolase class 1 (B0R3Y0; experimental; PMID:25216252)
- Haloferax volcanii (strain ATCC 29605 / DSM 3757 / JCM 8879 / NBRC 14742 / NCIMB 2012 / VKM B-1768 / DS2) (Halobacterium volcanii): fba, Fructose-bisphosphate aldolase class 2 (D4GYE0; experimental; PMID:22493022)
- Homo sapiens (Human): ALDOA, Fructose-bisphosphate aldolase A (P04075; physiological direction left-to-right and right-to-left; experimental; PMID:14766013, PMID:2204832); ALDOB, Fructose-bisphosphate aldolase B (P05062; physiological direction left-to-right and right-to-left; experimental; PMID:10970798, PMID:12205126, PMID:20848650); ALDOC, Fructose-bisphosphate aldolase C (P09972; physiological direction left-to-right and right-to-left; experimental; PMID:15537755)
- Ignicoccus hospitalis (strain KIN4/I / DSM 18386 / JCM 14125): fbp, Fructose-1,6-bisphosphate aldolase/phosphatase (A8A9E4; experimental; PMID:20348906)
- Metallosphaera sedula (strain ATCC 51363 / DSM 5348 / JCM 9185 / NBRC 15509 / TH2): fbp, Fructose-1,6-bisphosphate aldolase/phosphatase (A4YIZ5; experimental; PMID:20348906)
- Methanocaldococcus jannaschii (strain ATCC 43067 / DSM 2661 / JAL-1 / JCM 10045 / NBRC 100440) (Methanococcus jannaschii): fbp, Fructose-1,6-bisphosphate aldolase/phosphatase (Q57747; by sequence model); MJ1585, Fructose-bisphosphate aldolase/6-deoxy-5-ketofructose 1-phosphate synthase (Q58980; experimental; PMID:17014089)
- Methanothermobacter marburgensis (strain ATCC BAA-927 / DSM 2133 / JCM 14651 / NBRC 100331 / OCM 82 / Marburg) (Methanobacterium thermoautotrophicum): fbp, Fructose-1,6-bisphosphate aldolase/phosphatase (D9PUH5; experimental; PMID:20348906)
- Moorella thermoacetica (strain ATCC 39073 / JCM 9320): fbp, Fructose-1,6-bisphosphate aldolase/phosphatase (Q2RG86; experimental; PMID:20348906)
- Mus musculus (Mouse): Aldoc, Fructose-bisphosphate aldolase C (P05063; physiological direction left-to-right and right-to-left; by similarity); Aldoa, Fructose-bisphosphate aldolase A (P05064; physiological direction left-to-right and right-to-left; experimental; PMID:28723898); Aldob, Fructose-bisphosphate aldolase B (Q91Y97; physiological direction left-to-right and right-to-left; experimental; PMID:25637246)
- Oryctolagus cuniculus (Rabbit): ALDOA, Fructose-bisphosphate aldolase A (P00883; physiological direction left-to-right and right-to-left; experimental; PMID:20129922, PMID:2204832); ALDOB, Fructose-bisphosphate aldolase B (P79226; physiological direction left-to-right and right-to-left; by similarity)
- Plasmodium berghei (strain Anka): ALDO2, Fructose-bisphosphate aldolase 2 (P49577; experimental; PMID:1625704)
- Plasmodium falciparum (isolate 3D7): FBPA, Fructose-bisphosphate aldolase (Q7KQL9; experimental; PMID:26289816)
- Plasmodium falciparum (isolate K1 / Thailand): FBPA, Fructose-bisphosphate aldolase (Q27744; experimental; PMID:2204832, PMID:3285469)
- Pyrobaculum neutrophilum (strain DSM 2338 / JCM 9278 / NBRC 100436 / V24Sta) (Thermoproteus neutrophilus): fbp, Fructose-1,6-bisphosphate aldolase/phosphatase (B1YAL1; experimental; PMID:20348906, PMID:21983965)
- Saccharomyces cerevisiae (strain ATCC 204508 / S288c) (Baker's yeast): FBA1, Fructose-bisphosphate aldolase (P14540; experimental; PMID:2647491)
- Sulfurisphaera tokodaii (strain DSM 16993 / JCM 10545 / NBRC 100140 / 7) (Sulfolobus tokodaii): fbp, Fructose-1,6-bisphosphate aldolase/phosphatase (F9VMT6; experimental; PMID:20348906, PMID:21983966)
- Thermococcus kodakarensis (strain ATCC BAA-918 / JCM 12380 / KOD1) (Pyrococcus kodakaraensis (strain KOD1)): fba, Fructose-bisphosphate aldolase class 1 (Q8J308); fbp, Fructose-1,6-bisphosphate aldolase/phosphatase (Q8NKR9; experimental; PMID:20348906)
- Thermoproteus tenax (strain ATCC 35583 / DSM 2078 / JCM 9277 / NBRC 100435 / Kra 1): fba, Fructose-bisphosphate aldolase class 1 (P58315; experimental; PMID:11387336)
- Thermus thermophilus (strain ATCC BAA-163 / DSM 7039 / HB27): fbp, Fructose-1,6-bisphosphate aldolase/phosphatase (Q72K02; experimental; PMID:20348906)
- Toxoplasma gondii: ald-1, Fructose-bisphosphate aldolase 1 (Q8I8I2; experimental; PMID:19380114, PMID:25284756, PMID:28972169)
- Xanthobacter flavus: cbbA, Fructose-bisphosphate aldolase (Q56815; experimental; PMID:8550527)
- Aeropyrum pernix (strain ATCC 700893 / DSM 11879 / JCM 9820 / NBRC 100138 / K1): fba, Probable fructose-bisphosphate aldolase class 1 (Q9YG90)
- Anabaena sp. (strain L31): Fructose-bisphosphate aldolase (P83155; by similarity)
- Aspergillus oryzae (strain ATCC 42149 / RIB 40) (Yellow koji mold): fbaA, Fructose-bisphosphate aldolase (Q9HGY9)
- Bacillus subtilis (strain 168): fbaA, Probable fructose-bisphosphate aldolase (P13243)
- Borreliella burgdorferi (strain ATCC 35210 / DSM 4680 / CIP 102532 / B31) (Borrelia burgdorferi): fba, Fructose-bisphosphate aldolase (O51401)
- Bos taurus (Bovine): ALDOB, Fructose-bisphosphate aldolase B (Q3T0S5; physiological direction left-to-right and right-to-left; by similarity)
- Buchnera aphidicola subsp. Acyrthosiphon pisum (strain APS) (Acyrthosiphon pisum symbiotic bacterium): fbaA, Fructose-bisphosphate aldolase class 2 (P57526)
- Buchnera aphidicola subsp. Baizongia pistaciae (strain Bp): fbaA, Fructose-bisphosphate aldolase class 2 (Q89AB6)
- Buchnera aphidicola subsp. Schizaphis graminum (strain Sg): fbaA, Fructose-bisphosphate aldolase class 2 (Q8K9B2)
- Campylobacter jejuni subsp. jejuni serotype O:2 (strain ATCC 700819 / NCTC 11168): fba, Fructose-bisphosphate aldolase (Q0PAS0)
- Campylobacter jejuni subsp. jejuni serotype O:23/36 (strain 81-176): fba, Fructose-bisphosphate aldolase (A1VYV7)
- Candida albicans (strain SC5314 / ATCC MYA-2876) (Yeast): FBA1, Fructose-bisphosphate aldolase (Q9URB4)
- Carassius auratus (Goldfish): aldoc, Fructose-bisphosphate aldolase C (P53448; physiological direction left-to-right and right-to-left; by similarity)
- Cereibacter sphaeroides (Rhodobacter sphaeroides): cfxA, Fructose-bisphosphate aldolase 1 (P27995); cfxB, Fructose-bisphosphate aldolase 2 (P29271)
- Chlamydia muridarum (strain MoPn / Nigg): fbaB, Probable fructose-bisphosphate aldolase class 1 (Q9PKH8)
- Chlamydia pneumoniae (Chlamydophila pneumoniae): fbaB, Probable fructose-bisphosphate aldolase class 1 (Q9Z8Q7)
- Chlamydia trachomatis serovar D (strain ATCC VR-885 / DSM 19411 / UW-3/Cx): fbaB, Probable fructose-bisphosphate aldolase class 1 (O84217)
- Chlamydomonas reinhardtii (Chlamydomonas smithii): ALDCHL, Fructose-bisphosphate aldolase 1, chloroplastic (Q42690)
- Cicer arietinum (Chickpea) (Garbanzo): ALDC, Fructose-bisphosphate aldolase, cytoplasmic isozyme (O65735)
- Clostridium acetobutylicum (strain ATCC 824 / DSM 792 / JCM 1419 / IAM 19013 / LMG 5710 / NBRC 13948 / NRRL B-527 / VKM B-1787 / 2291 / W): fda, Fructose-bisphosphate aldolase class 1 (Q97TN4; by sequence model)
- Clostridium beijerinckii (strain ATCC 51743 / NCIMB 8052) (Clostridium acetobutylicum): fda, Fructose-bisphosphate aldolase class 1 (A6LXU8; by sequence model)
- Coccidioides immitis (strain RS) (Valley fever fungus): CIMG_05755, Putative fructose-bisphosphate aldolase (P0CJ44)
- Corynebacterium glutamicum (strain ATCC 13032 / DSM 20300 / JCM 1318 / BCRC 11384 / CCUG 27702 / LMG 3730 / NBRC 12168 / NCIMB 10025 / NRRL B-2784 / 534): fba, Fructose-bisphosphate aldolase (P19537)
- Cupriavidus necator (strain ATCC 17699 / DSM 428 / KCTC 22496 / NCIMB 10442 / H16 / Stanier 337) (Ralstonia eutropha): cbbAC, Fructose-bisphosphate aldolase, chromosomal (Q59100); cbbAP, Fructose-bisphosphate aldolase, plasmid (Q59101)
- Danio rerio (Zebrafish) (Brachydanio rerio): aldoca, Fructose-bisphosphate aldolase C-A (Q4KMC8; physiological direction left-to-right and right-to-left; by similarity); aldocb, Fructose-bisphosphate aldolase C-B (Q8JH70; physiological direction left-to-right and right-to-left; by similarity); aldob, Fructose-bisphosphate aldolase B (Q8JH71; physiological direction left-to-right and right-to-left; by similarity)
- Dictyostelium discoideum (Social amoeba): fba, Fructose-bisphosphate aldolase (Q86A67)
- Echinococcus multilocularis (Fox tapeworm): FBPA, Fructose-bisphosphate aldolase (Q9GP32)
- Edwardsiella ictaluri (strain 93-146): fba, Fructose-bisphosphate aldolase (O52402)
- Encephalitozoon cuniculi (strain GB-M1) (Microsporidian parasite): ECU01_0240, Fructose-bisphosphate aldolase (Q8SSM8)
- Escherichia coli O157:H7: fbaA, Fructose-bisphosphate aldolase class 2 (P0AB72)
- Escherichia coli O6:H1 (strain CFT073 / ATCC 700928 / UPEC): fbaB, Fructose-bisphosphate aldolase class 1 (P0A992)
- Fusobacterium nucleatum subsp. nucleatum (strain ATCC 25586 / DSM 15643 / BCRC 10681 / CIP 101130 / JCM 8532 / KCTC 2640 / LMG 13131 / VPI 4355): fda, Fructose-bisphosphate aldolase class 1 (Q8RGH3; by sequence model)
- Gadus morhua (Atlantic cod): ALDOA, Fructose-bisphosphate aldolase A (P86980; physiological direction left-to-right and right-to-left; by similarity)
- Gallus gallus (Chicken): ALDOA, Fructose-bisphosphate aldolase A (A0A8V0X7U8; physiological direction left-to-right and right-to-left; by similarity); ALDOB, Fructose-bisphosphate aldolase B (P07341; physiological direction left-to-right and right-to-left; by similarity); ALDOC, Fructose-bisphosphate aldolase C (P53449; physiological direction left-to-right and right-to-left; by similarity)
- Geobacillus stearothermophilus (Bacillus stearothermophilus): fba, Fructose-bisphosphate aldolase (P94453)
- Haemophilus influenzae (strain ATCC 51907 / DSM 11121 / KW20 / Rd): fba, Fructose-bisphosphate aldolase (P44429)
- Halobacterium salinarum (strain ATCC 700922 / JCM 11081 / NRC-1) (Halobacterium halobium): VNG_0683C, Fructose-bisphosphate aldolase class 1 (Q9HRI2; by similarity)
- Helicobacter pylori (strain ATCC 700392 / 26695) (Campylobacter pylori): fba, Fructose-bisphosphate aldolase (P56109)
- Helicobacter pylori (strain J99 / ATCC 700824) (Campylobacter pylori J99): fba, Fructose-bisphosphate aldolase (Q9ZMQ6)
- Kluyveromyces lactis (strain ATCC 8585 / CBS 2359 / DSM 70799 / NBRC 1267 / NRRL Y-1140 / WM37) (Yeast) (Candida sphaerica): FBA1, Fructose-bisphosphate aldolase (Q9C2U0)
- Lethenteron camtschaticum (Japanese lamprey) (Lampetra japonica): Fructose-bisphosphate aldolase, muscle type (P53445; physiological direction left-to-right and right-to-left; by similarity); Fructose-bisphosphate aldolase, non-muscle type (P53446; physiological direction left-to-right and right-to-left; by similarity)
- Lymnaea stagnalis (Great pond snail) (Helix stagnalis): Fructose-bisphosphate aldolase (P91759)
- Macaca fascicularis (Crab-eating macaque) (Cynomolgus monkey): ALDOC, Fructose-bisphosphate aldolase C (Q9GKW3; physiological direction left-to-right and right-to-left; by similarity)
- Mycobacterium bovis (strain ATCC BAA-935 / AF2122/97): fba, Fructose-bisphosphate aldolase (P67476)
- Mycobacterium leprae (strain TN): fba, Fructose-bisphosphate aldolase (O69600)
- Mycobacterium tuberculosis (strain ATCC 25618 / H37Rv): fba, Fructose-bisphosphate aldolase (P9WQA3)
- Mycobacterium tuberculosis (strain CDC 1551 / Oshkosh): fba, Fructose-bisphosphate aldolase (P9WQA2)
- Mycoplasmoides genitalium (strain ATCC 33530 / DSM 19775 / NCTC 10195 / G37) (Mycoplasma genitalium): fba, Fructose-bisphosphate aldolase (P47269)
- Mycoplasmoides pneumoniae (strain ATCC 29342 / M129 / Subtype 1) (Mycoplasma pneumoniae): fba, Fructose-bisphosphate aldolase (P75089)
- Neurospora crassa (strain ATCC 24698 / 74-OR23-1A / CBS 708.71 / DSM 1257 / FGSC 987): fba, Fructose-bisphosphate aldolase (P53444)
- Nostoc commune: fba, Fructose-bisphosphate aldolase (Q9XDP3)
- Nostoc sp. (strain PCC 7120 / SAG 25.82 / UTEX 2576): fda, Fructose-bisphosphate aldolase (Q8YNK2; by similarity)
- Oceanobacillus iheyensis (strain DSM 14371 / CIP 107618 / JCM 11309 / KCTC 3954 / HTE831): fda, Fructose-bisphosphate aldolase class 1 (Q8ELI2; by sequence model)
- Oryza sativa subsp. japonica (Rice): FBA1, Fructose-bisphosphate aldolase 1, cytoplasmic (P17784; by similarity); FBA2, Fructose-bisphosphate aldolase 2, cytoplasmic (Q10A30; by similarity); ALDP, Fructose-bisphosphate aldolase, chloroplastic (Q40677; by similarity); FBA3, Fructose-bisphosphate aldolase 3, cytoplasmic (Q5N725; by similarity)
- Ovis aries (Sheep): ALDOB, Fructose-bisphosphate aldolase B (P52210; physiological direction left-to-right and right-to-left; by similarity)
- Pan troglodytes (Chimpanzee): ALDOA, Fructose-bisphosphate aldolase A (A5A6I5; physiological direction left-to-right and right-to-left; by similarity); ALDOC, Fructose-bisphosphate aldolase C (Q5R1X4; physiological direction left-to-right and right-to-left; by similarity)
- Paracoccidioides lutzii (strain ATCC MYA-826 / Pb01) (Paracoccidioides brasiliensis): FBA2, Fructose-bisphosphate aldolase 2 (Q8J0N6); FBA1, Fructose-bisphosphate aldolase 1 (Q96UH7)
- Pinus strobus (Eastern white pine): Putative fructose-bisphosphate aldolase, chloroplastic (P84722; curator inference)
- Pisum sativum (Garden pea) (Lathyrus oleraceus): Fructose-bisphosphate aldolase, cytoplasmic isozyme 1 (P46256); Fructose-bisphosphate aldolase, cytoplasmic isozyme 2 (P46257); Fructose-bisphosphate aldolase 1, chloroplastic (Q01516); Fructose-bisphosphate aldolase 2, chloroplastic (Q01517)
- Plasmodium falciparum: FBPA, Fructose-bisphosphate aldolase (P14223; curator inference; PMID:2190085)
- Pongo abelii (Sumatran orangutan) (Pongo pygmaeus abelii): ALDOA, Fructose-bisphosphate aldolase A (Q5NVR5; physiological direction left-to-right and right-to-left; by similarity); ALDOB, Fructose-bisphosphate aldolase B (Q5RFA6; physiological direction left-to-right and right-to-left; by similarity)
- Porphyromonas gingivalis (strain ATCC 33277 / DSM 20709 / CIP 103683 / JCM 12257 / NCTC 11834 / 2561): fda, Fructose-bisphosphate aldolase class 1 (B2RLG9; by sequence model)
- Porphyromonas gingivalis (strain ATCC BAA-308 / W83): fda, Fructose-bisphosphate aldolase class 1 (P60053; by sequence model)
- Pseudomonas aeruginosa (strain ATCC 15692 / DSM 22644 / CIP 104116 / JCM 14847 / LMG 12228 / 1C / PRS 101 / PAO1): fba, Fructose-bisphosphate aldolase (Q9I5Y1)
- Pyrococcus abyssi (strain GE5 / Orsay): fba, Fructose-bisphosphate aldolase class 1 (Q9V2I6)
- Pyrococcus furiosus (strain ATCC 43587 / DSM 3638 / JCM 8422 / Vc1): fba, Fructose-bisphosphate aldolase class 1 (P58314)
- Pyrococcus horikoshii (strain ATCC 700860 / DSM 12428 / JCM 9974 / NBRC 100139 / OT-3): fba, Fructose-bisphosphate aldolase class 1 (O57840)
- Rattus norvegicus (Rat): Aldob, Fructose-bisphosphate aldolase B (P00884; physiological direction left-to-right and right-to-left; by similarity); Aldoa, Fructose-bisphosphate aldolase A (P05065; physiological direction left-to-right and right-to-left; by similarity); Aldoc, Fructose-bisphosphate aldolase C (P09117; physiological direction left-to-right and right-to-left; by similarity)
- Rhizobium meliloti (strain 1021) (Ensifer meliloti) (Sinorhizobium meliloti): cbbA, Fructose-bisphosphate aldolase (P58336)
- Rhodobacter capsulatus (Rhodopseudomonas capsulata): cbbA, Fructose-bisphosphate aldolase 2 (P50923)
- Salmo salar (Atlantic salmon): Fructose-bisphosphate aldolase A (B5DGM7; physiological direction left-to-right and right-to-left; by similarity)
- Schistosoma mansoni (Blood fluke): Fructose-bisphosphate aldolase (P53442)
- Schizosaccharomyces pombe (strain 972 / ATCC 24843) (Fission yeast): fba1, Fructose-bisphosphate aldolase (P36580)
- Shigella flexneri: fbaA, Fructose-bisphosphate aldolase class 2 (P0AB73)
- Sinorhizobium medicae (strain WSM419) (Ensifer medicae): cbbA, Fructose-bisphosphate aldolase (P56888)
- Sparus aurata (Gilthead sea bream): aldob, Fructose-bisphosphate aldolase B (P53447; physiological direction left-to-right and right-to-left; by similarity)
- Spinacia oleracea (Spinach): Fructose-bisphosphate aldolase, chloroplastic (P16096); Fructose-bisphosphate aldolase, cytoplasmic isozyme (P29356)
- Staphylococcus aureus (strain COL): fda, Fructose-bisphosphate aldolase class 1 (Q5HCU6; by sequence model); fba, Fructose-bisphosphate aldolase (Q5HE75)
- Staphylococcus aureus (strain JH1): fda, Fructose-bisphosphate aldolase class 1 (A6U4Y6; by sequence model)
- Staphylococcus aureus (strain JH9): fda, Fructose-bisphosphate aldolase class 1 (A5IW31; by sequence model)
- Staphylococcus aureus (strain MRSA252): fda, Fructose-bisphosphate aldolase class 1 (Q6GDJ7; by sequence model); fba, Fructose-bisphosphate aldolase (Q6GEV0)
- Staphylococcus aureus (strain MSSA476): fda, Fructose-bisphosphate aldolase class 1 (Q6G670; by sequence model); fba, Fructose-bisphosphate aldolase (Q6G7I5)
- Staphylococcus aureus (strain MW2): fba, Fructose-bisphosphate aldolase (P67478); fda, Fructose-bisphosphate aldolase class 1 (Q8NUM5)
- Staphylococcus aureus (strain Mu3 / ATCC 700698): fda, Fructose-bisphosphate aldolase class 1 (A7X6Y6; by sequence model)
- Staphylococcus aureus (strain Mu50 / ATCC 700699): fda, Fructose-bisphosphate aldolase class 1 (P67472); fba, Fructose-bisphosphate aldolase (P67477)
- Staphylococcus aureus (strain N315): fba, Fructose-bisphosphate aldolase (P99075); fda, Fructose-bisphosphate aldolase class 1 (P99117)
- Staphylococcus aureus (strain NCTC 8325 / PS 47): fda, Fructose-bisphosphate aldolase class 1 (Q2FV17; by sequence model)
- Staphylococcus aureus (strain Newman): fda, Fructose-bisphosphate aldolase class 1 (A6QK93; by sequence model)
- Staphylococcus aureus (strain USA300 / TCH1516): fda, Fructose-bisphosphate aldolase class 1 (A8Z3K5; by sequence model)
- Staphylococcus aureus (strain USA300): fda, Fructose-bisphosphate aldolase class 1 (Q2FDQ4; by sequence model)
- Staphylococcus aureus (strain bovine RF122 / ET3-1): fda, Fructose-bisphosphate aldolase class 1 (Q2YWF3; by sequence model)
- Staphylococcus carnosus (strain TM300): fda, Fructose-bisphosphate aldolase class 1 (Q07159)
- Staphylococcus epidermidis (strain ATCC 12228 / FDA PCI 1200): fda, Fructose-bisphosphate aldolase class 1 (Q8CMY5); fba, Fructose-bisphosphate aldolase (Q8CNI3)
- Staphylococcus epidermidis (strain ATCC 35984 / DSM 28319 / BCRC 17069 / CCUG 31568 / BM 3577 / RP62A): fda, Fructose-bisphosphate aldolase class 1 (Q5HL21; by sequence model); fba, Fructose-bisphosphate aldolase (Q5HM97)
- Staphylococcus haemolyticus (strain JCSC1435): fda, Fructose-bisphosphate aldolase class 1 (Q4L9B6; by sequence model)
- Streptococcus pneumoniae (strain ATCC BAA-255 / R6): fba, Fructose-bisphosphate aldolase (P0A4S2)
- Streptococcus pneumoniae serotype 4 (strain ATCC BAA-334 / TIGR4): fba, Fructose-bisphosphate aldolase (P0A4S1)
- Streptococcus pyogenes serotype M1: fba, Fructose-bisphosphate aldolase (P68905)
- Streptococcus pyogenes serotype M18 (strain MGAS8232): fba, Fructose-bisphosphate aldolase (P68906)
- Streptococcus pyogenes serotype M3 (strain ATCC BAA-595 / MGAS315): fba, Fructose-bisphosphate aldolase (P0CZ58)
- Streptococcus pyogenes serotype M3 (strain SSI-1): fba, Fructose-bisphosphate aldolase (P0CZ59)
- Streptococcus pyogenes serotype M6 (strain ATCC BAA-946 / MGAS10394): fba, Fructose-bisphosphate aldolase (Q5XA12)
- Streptomyces coelicolor (strain ATCC BAA-471 / A3(2) / M145): fba, Fructose-bisphosphate aldolase (Q9X8R6)
- Streptomyces galbus: fba, Fructose-bisphosphate aldolase (Q9ZEM7)
- Stutzerimonas stutzeri (Pseudomonas stutzeri): fba, Fructose-bisphosphate aldolase (O87796)
- Synechocystis sp. (strain ATCC 27184 / PCC 6803 / Kazusa): fda, Fructose-bisphosphate aldolase class 1 (P74309); fbaA, Fructose-bisphosphate aldolase class 2 (Q55664)
- Thermococcus onnurineus (strain NA1): fbp, Fructose-1,6-bisphosphate aldolase/phosphatase (B6YTP6; by sequence model)
- Thermus caldophilus: fba, Fructose-bisphosphate aldolase (Q703I2; curator inference)
- Thunnus albacares (Yellowfin tuna) (Neothunnus macropterus): ALDOA, Fructose-bisphosphate aldolase A (P86979; physiological direction left-to-right and right-to-left; by similarity)
- Treponema denticola (strain ATCC 35405 / DSM 14222 / CIP 103919 / JCM 8153 / KCTC 15104): fda, Fructose-bisphosphate aldolase class 1 (Q73QV3; by sequence model)
- Treponema pallidum (strain DSM 117211 / Nichols): fba, Fructose-bisphosphate aldolase (O83668)
- Trypanosoma brucei brucei: ALD, Fructose-bisphosphate aldolase, glycosomal (P07752)
- Ureaplasma parvum serovar 3 (strain ATCC 700970): fba, Fructose-bisphosphate aldolase (Q9PPP3)
- Xanthomonas campestris pv. campestris (strain ATCC 33913 / DSM 3586 / NCPPB 528 / LMG 568 / P 25): XCC3185, Probable fructose-bisphosphate aldolase class 1 (Q8P5Z7)
- Xanthomonas citri pv. citri (strain 306): XAC3344, Probable fructose-bisphosphate aldolase class 1 (Q8PHB5)
- Xylella fastidiosa (strain 9a5c): XF_0826, Probable fructose-bisphosphate aldolase class 1 (Q9PF52)
- Xylella fastidiosa (strain Temecula1 / ATCC 700964): PD_1845, Probable fructose-bisphosphate aldolase class 1 (Q87AI0)
- Zea mays (Maize): Fructose-bisphosphate aldolase, cytoplasmic isozyme (P08440)

Literature: PMID:19236002, PMID:2649077, PMID:10712619, PMID:29593097
